Pathway: protein ubiquitination
Organism: Drosophila persimilis (Fruit fly)

Class: Protein modification

Member: F-box/SPRY domain-containing protein 1, gene Fsn, UniProt B4GBN7
  Location: Synapse
  Function: Required in the presynaptic motoneuron to down-regulate the levels of wnd and restrain synaptic terminal growth at the neuromuscular junction (NMJ).
  Evidence for the pathway: by similarity
Member: Ubiquitin-conjugating enzyme E2 S, gene GL16001, UniProt B4H9W2, EC 2.3.2.23
  S-ubiquitinyl-[E1 ubiquitin-activating enzyme]-L-cysteine + [E2 ubiquitin-conjugating enzyme]-L-cysteine = [E1 ubiquitin-activating enzyme]-L-cysteine + S-ubiquitinyl-[E2 ubiquitin-conjugating enzyme]-L-cysteine.
  Evidence for the pathway: by sequence model
Member: Kelch-like protein diablo, gene dbo, UniProt B4GRJ2
  Function: Probable substrate-specific adapter of an E3 ubiquitin-protein ligase complex which mediates the ubiquitination and subsequent proteasomal degradation of target proteins. May have a role in synapse differentiation and growth (By similarity).
  Evidence for the pathway: by similarity
Member: Protein cereblon, gene ohgt, UniProt B4GZ07
  Location: Nucleus
  Function: Substrate recognition component of a DCX (DDB1-CUL4-X-box) E3 protein ligase complex that mediates the ubiquitination and subsequent proteasomal degradation of target proteins. Has an essential role in mediating growth by negatively regulating insulin signaling. It also has a role in maintaining presynaptic function in the neuromuscular junction synapses of third-instar larvae.
  Evidence for the pathway: by similarity
